Organism: Herminiimonas arsenicoxydans

Sub-pathway: L-glutamate 5-semialdehyde from L-glutamate
Step 1 of 2: Glutamate 5-kinase, gene proB (HEAR2784), UniProt A4G8R3, EC 2.7.2.11
  L-glutamate + ATP = L-glutamyl 5-phosphate + ADP [RHEA:14877]
  Location: Cytoplasm
  Evidence for the pathway: by sequence model
Step 2 of 2: Gamma-glutamyl phosphate reductase, gene proA (HEAR2664), UniProt A4G8E9, EC 1.2.1.41
  L-glutamate 5-semialdehyde + phosphate + NADP(+) = L-glutamyl 5-phosphate + NADPH + H(+) [RHEA:19541]
  Location: Cytoplasm
  Function: Catalyzes the NADPH-dependent reduction of L-glutamate 5-phosphate into L-glutamate 5-semialdehyde and phosphate. The product spontaneously undergoes cyclization to form 1-pyrroline-5-carboxylate.
  Evidence for the pathway: by sequence model

Pathway: L-proline biosynthesis (amino-acid biosynthesis) in Herminiimonas arsenicoxydans.
